# AFF2
Type: protein
Organism: Homo sapiens
Identifier: P51816
Protein name: AF4/FMR2 family member 2

Targets:
1. AFF2 up-regulates the activity of P-TEFb (complex) by binding. PMID 17135274
2. AFF2 up-regulates the activity of RNA Polymerase II (complex) by binding. PMID 17135274